kshv-miR-K12-11-3p
Homo sapiens, miRTarBase

Content: experimentally tested microRNA to target interactions; genes are those of the organism named

Repressed targets with strong evidence (8):
- BACH1 (BTB domain and CNC homolog 1): Luciferase reporter assay, qRT-PCR, Western blot, Other (site AGCCUGUGUCCGAUUCGUAAUU); Luciferase reporter assay, qRT-PCR, Western blot, Other (site UGGCAUCAGUGAUUAACACUGGCAGCAUUA, ACCUAUAAACAGUUUAGCAUUAA); PMID 20126446, 17881434
- CEBPB (CCAAT enhancer binding protein beta): Luciferase reporter assay, qRT-PCR (site AAUCUUUUCCGUUUCAAGCAUUAA ); PMID 21813606
- JARID2 (jumonji and AT-rich interaction domain containing 2): Luciferase reporter assay (site uagagaacuaauuuuguuuuagcauuaaacuguu, uuugacaccuucacaagucagcauuaaucuuuc); PMID 23185331
- LDOC1 (LDOC1 regulator of NFKB signaling): Luciferase reporter assay, Other; PMID 17881434
- MAF (MAF bZIP transcription factor): Luciferase reporter assay, qRT-PCR, Other (site GUAUUGAAAACCAAAGUAUUAA, GUAUUGAAAACCAAAGUAUGCG); PMID 20080955
- MATR3 (matrin 3): Luciferase reporter assay, Other; PMID 17881434
- SMAD5 (SMAD family member 5): Luciferase reporter assay, Western blot (site CAAAATCTGTCATAAGCATTAC, CTCTATTTTTGACATGCATTAAT); PMID 22013049
- TM6SF1 (transmembrane 6 superfamily member 1): Luciferase reporter assay, Other; PMID 17881434
